Pathway figure: Drugs Involved in Dyslipidemia and Obesity Treatment: Focus on Adipose Tissue
Paper: Drugs Involved in Dyslipidemia and Obesity Treatment: Focus on Adipose Tissue. Sofia Dias, et al. Int J Endocrinol. 2018;2018:2637418. PMC5822899, F2
Candidate Homo sapiens genes, from OCR of the figure and alias matching: VCAM1, IL6, TOE1, CD40, RXRA, IFNG

Caption: Schematic illustration of the main intracellular pathways underlying WAT metabolic functions and the effects of drugs used in dyslipidemia and obesity on these pathways: B-oxidation (∗through upregulation of ACS, CD36, MCD, and CPT1 genes and after stimulus as PPARα agonist or adrenergic agonists, through upregulation of the AMPK pathway); lipolysis (sequentially by ATGL, HSL, and MGL actions); lipogenesis (∗through upregulation of GLUT4; ACC genes). Statins induce adipocyte FA uptake, increasing LPL expression, while decreasing cholesterol release. ∗Only in obese models, statins stimulate lipogenesis de novo; globally, fibrates inhibit lipogenesis and stimulate FA oxidation and thermogenesis (∗through upregulation of PRDM16, PPAR-γ, and UCP-1 gene expression); niacin inhibits lipolysis and increases lipogenesis gene expression; orlistat enhances TG degradation. See text for more details. →: stimulates; ⊣: inhibits; TG: triglycerides; FA: fatty acid; Ch: cholesterol; LPL: lipoprotein lipase; VLDL: very low-density lipoproteins; DGAT: diacylglycerol acyltransferase; ACC: enzyme acetyl-coenzyme A carboxylase; SREBP1: sterol regulatory element-binding protein 1; ChREBP: carbohydrate response element-binding protein; GLUT4: glucose transporter type 4; PI3-K: phosphoinositide 3-kinase dependent; PDE3B: phosphodiesterase 3B; AC: adenylyl cyclase; cAMP: cyclic adenosine monophosphate; PKA: cAMP-dependent protein kinase A; PKB/Akt: protein kinase B; GC activity: guanylyl cyclase activity; cGMP: cyclic guanosine monophosphate; PKG: cGMP-dependent protein kinase; ATGL: adipocyte triglyceride lipase; HSL: hormone-sensitive lipase; MGL: monoacylglycerol lipase; PPARs: peroxisome proliferator-activated receptors; PGC-1a: peroxisome proliferator-activated receptor G coactivator 1; ACS: acyl-CoA synthetase; CD36/FAT: fatty acid translocase; CPT1: carnitine palmitoyl transferase 1; AR: adrenoceptors; ANP/BNP: atrial or brain natriuretic peptide; NPR-A: natriuretic receptor A; IR: insulin receptor; IRS: insulin receptor substrate; AMPK: adenosine monophosphate-activated protein kinase; SIRT1: sirtuin 1; BAT: brown adipose tissue; HDLs: high-density lipoproteins; LXRα: liver X receptor alpha; ABCA1 transporter: ATP-binding cassette A1 transporter; SRB1: scavenger-receptor 1.
